squid bioluminescence (MetaCyc pathway; reactions matched in BKMS-react)

- no enzyme assigned: coelenterazine disulfonate + ATP = adenylylcoelenterazine disulfonate + diphosphate
   note: natural substrates
   ids: MetaCyc RXN-18871
- no enzyme assigned: adenylylcoelenterazine disulfonate + dioxygen + H2O = coelenterazine disulfonate dioxetanone + AMP + H+
   note: natural substrates
   ids: MetaCyc RXN-18872
- no enzyme assigned: coelenterazine disulfonate dioxetanone = excited-state coelenteramide disulfonate anion + CO2
   note: natural substrates
   ids: MetaCyc RXN-18873
- no enzyme assigned: excited-state coelenteramide disulfonate anion + H+ = ground-state coelenteramide disulfonate + hnu
   note: natural substrates, generic
   ids: MetaCyc RXN-18900
Gene names in square brackets are Swiss-Prot proteins with that EC number.